Organism: Burkholderia
Source: RegPrecise 3
Regulator type: RNA regulatory element
Genomes: Burkholderia mallei ATCC 23344 (1 genes); Burkholderia xenovorans LB400 (1 genes); Burkholderia vietnamiensis G4 (1 genes); Burkholderia pseudomallei K96243 (1 genes); Burkholderia cepacia AMMD (1 genes); Burkholderia phymatum STM815 (1 genes); Burkholderia sp. 383 (2 genes); Burkholderia glumae BGR1 (1 genes)

Regulated gene orthologs, most conserved first:
- ribB (3,4-dihydroxy-2-butanone 4-phosphate synthase): 7 of 8 genomes (BMA0230, Bxe_A0635, Bcep1808_2793, BPSL0678, Bamb_2742, Bphy_0417, Bcep18194_A6016)
- ribH (6,7-dimethyl-8-ribityllumazine synthase (EC 2.5.1.9)): 2 of 8 genomes (Bcep18194_B1525, bglu_2g11360)

Regulog: FMN - Burkholderia
Biological process: Riboflavin biosynthesis
Effector: Flavin mononucleotide
Regulator family: RF00050
